Pathway figure: Direct N-alkylation of unprotected amino acids with alcohols
Paper: Direct N-alkylation of unprotected amino acids with alcohols. Tao Yan, et al. Sci Adv. 2017 Dec;3(12):eaao6494. PMC5722651, F1

Caption: (A) Fossil versus renewable pathways to value-added amines. The nonrenewable path proceeds via the Haber-Bosch process and uses petrochemicals as reaction partners to obtain simple amines, which are further functionalized. The alternative pathway uses natural amino acids, which are directly coupled with alcohols derived from renewable resources to obtain fully bio-based N-alkyl amino acids. The fundamental challenge is the development of efficient and sustainable catalytic methods to enable this step. ee, enantiomeric excess. (B) Various areas of application of N-alkyl amino acids.
